MNXR193316: beta-ketoacyl-[acyl-carrier-protein] synthase II

Reaction: a 13-methyltetradecanoyl-[acp] (MNXM1133792) + H(+) (MNXM1) + a malonyl-[acp] (MNXM731939) = a 15-methyl-3-oxohexadecanoyl-[acp] (MNXM1133799) + CO2 (MNXM13) + a soluble [acyl-carrier protein] (MNXM740695)
Mass and charge balanced.
EC numbers: 2.3.1.179 (beta-ketoacyl-[acyl-carrier-protein] synthase II)

The same reaction in each source database:
- MetaCyc RXN-21669: a 13-methyltetradecanoyl-[acp] + a malonyl-[acp] + H+ => a 15-methyl-3-oxohexadecanoyl-[acp] + CO2 + a soluble [acyl-carrier protein]
